MNXR131896: alpha-N-acetylgalactosaminidase

Reaction: N-acetyl-D-galactosamine (MNXM1105933) + N-Acetyl-D-galactosaminyl-1,3-D-galactosyl-1,4-D-galactosyl-1,4-D-glucopyranose (MNXM168453) = Globopentaose (MNXM167810) + H2O (WATER)
Not balanced or not checked.
Compounds:
- N-acetyl-D-galactosamine (MNXM1105933; chebi:28037), C8H15NO6, charge 0, SMILES CC(=O)N[C@H]1C(O)O[C@H](CO)[C@H](O)[C@@H]1O
- N-Acetyl-D-galactosaminyl-1,3-D-galactosyl-1,4-D-galactosyl-1,4-D-glucopyranose (MNXM168453; sabiorkM:28626)
- Globopentaose (MNXM167810; sabiorkM:28627), C32H55NO26, charge 0, SMILES CC(O)=NC1C(OC2C(O)C(CO)OC(OC3C(CO)OC(OC4C(CO)OC(O)C(O)C4O)C(O)C3O)C2O)OC(CO)C(O)C1OC1OC(CO)C(O)C(O)C1O
- H2O (WATER; mnx:WATER), H2O, charge 0, SMILES [H]O[H]
EC numbers: 3.2.1.49 (alpha-N-acetylgalactosaminidase)

The same reaction in each source database:
- SABIO-RK 13265: H2O + Globopentaose = N-Acetylgalactosamine + N-Acetyl-D-galactosaminyl-1,3-D-galactosyl-1,4-D-galactosyl-1,4-D-glucopyranose
